MNXR195839: catechol 2,3-dioxygenase

Reaction: 2-Hydroxy-6-oxoocta-2,4,7-trienoate (MNXM1369020) = 3-Vinylcatechol (MNXM6850) + O2 (MNXM735438)
Mass and charge balanced.
Compounds:
- 2-Hydroxy-6-oxoocta-2,4,7-trienoate (MNXM1369020; chebi:1141), C8H8O4, charge 0, SMILES C=CC(=O)/C=C/C=C(\O)C(=O)O
- 3-Vinylcatechol (MNXM6850; keggC:C07085), C8H8O2, charge 0, SMILES C=CC1=C(O)C(O)=CC=C1
- O2 (MNXM735438; chebi:15379), O2, charge 0, SMILES O=O
EC numbers: 1.13.11.2 (catechol 2,3-dioxygenase)

The same reaction in each source database:
- KEGG R05404: 3-Vinylcatechol + Oxygen <=> 2-Hydroxy-6-oxoocta-2,4,7-trienoate
